Regulon: PdhR regulon
Organism: Idiomarina baltica OS145
Source: RegPrecise 3
Regulator type: Transcription factor
Regulation mode: repressor
Size: 4 genes in 1 operons
Method: comparative genomics reconstruction; positions are relative to the first gene's start codon
Biological process: Pyruvate metabolism
Effector: Pyruvate
Regulator family: GntR/Others
Regulator locus tag: OS145_05110
Regulog: PdhR - Alteromonadales

Regulated operons:
- pdhR-aceE-aceF-lpdA. Site: TTTGGTCAGACCAAT at -36 (score 5.5). Genes: pdhR (OS145_05110): Pyruvate dehydrogenase complex repressor; aceE (OS145_05105): Pyruvate dehydrogenase E1 component (EC 1.2.4.1); aceF (OS145_05100): Dihydrolipoamide acetyltransferase component of pyruvate dehydrogenase complex (EC 2.3.1.12); lpdA (OS145_05095): Dihydrolipoamide dehydrogenase of pyruvate dehydrogenase complex (EC 1.8.1.4).
